Relations of Homo sapiens PPEF1 in HumanCyc, through Pathway Commons
These relations were computed from reaction records, so a cited paper may support only one of the underlying steps.

PPEF1 catalyses a step that precedes the step catalysed by GALNT1 [PMID 7592619, 8690719]; GALNT10; GALNT11; GALNT12; GALNT13; GALNT14; GALNT15; GALNT16; GALNT17; GALNT18; GALNT2; GALNT3; GALNT4; GALNT5; GALNT6; GALNT7; GALNT8; GALNT9; GALNTL6; OGT [PMID 2137449]; SELENOO [PMID 30270044].